Targeting the Metabolic Rewiring in Pancreatic Cancer and Its Tumor Microenvironment
Targeting the Metabolic Rewiring in Pancreatic Cancer and Its Tumor Microenvironment. Keisuke Yamamoto, et al. Cancers (Basel). 2022 Sep;14(18):4351. PMC9497173, F1

Central carbon metabolism in pancreatic ductal adenocarcinoma (PDAC) is rewired in a cell-autonomous manner by oncogenic KRAS signaling and in a cell-extrinsic manner via interaction with host stromal cells. Key enzymes that are upregulated by oncogenic KRAS are indicated with an asterisk. (Glucose metabolism, shown in red) Glucose is preferentially used for anabolic processes (anabolic glucose metabolism) in PDAC. This is mediated by the upregulation of key enzymes involved in those processes. Glucose transporter 1 (GLUT1) upregulation increases the glucose uptake, which fuels glycolysis and branching anabolic pathways. These include the hexosamine biosynthesis pathway (HBP), which produces precursors for glycosylation, and the non-oxidative pentose phosphate pathway (non-oxPPP), which produces ribose for nucleotide biosynthesis. (Glutamine metabolism, shown in blue) Glutamine is a key substrate that is used to fuel the tricarboxylic acid (TCA) cycle and maintain redox balance in PDAC, which is mediated by a pathway distinct from all other types of cancers. (PSC-derived alanine, shown in green) As shown above, glucose and glutamine are primarily used for anabolic pathways and redox maintenance in PDAC. To supplement the TCA cycle, PDAC cells utilize alanine that is released from pancreatic stellate cells (PSCs) in the tumor microenvironment (TME). In response to stimuli from PDAC (unknown), PSCs secrete alanine through SLC1A4 in an autophagy-dependent manner. PDAC cells upregulate SLC38A2 to uptake PSC-derived alanine, which then fuels the TCA cycle and is used to produce macromolecules, including free fatty acids (FFA). Ac-CoA, acetyl coenzyme A; Asp, asparagine; αKG, α-ketoglutarate; Cit, citrate; Mal, malate; OAA, oxaloacetate. Figure is adapted from reference [], the use of which is licensed under a Creative Commons Attribution 4.0 International license https://creativecommons.org/licenses/by/4.0/.

Candidate Homo sapiens genes, from OCR of the figure and alias matching: HK2, HK1, RPE, RPIA, GFPT1, MAL, GOT1, MDH1, ME1, SLC1A5, GOT2, CIT, GLS, GLUD1, GPT2, SLC38A2, PSC
